Creatine
Rattus norvegicus, Comparative Toxicogenomics Database, MeSH D003401

Interactions in context:
- [Creatine co-treated with Ribose] results in decreased activity of CASP3 protein (PMID 21220914)
- [COL2A1 protein co-treated with Freund's Adjuvant] results in increased abundance of Creatine (PMID 24709313)
- Dexamethasone inhibits the reaction [[COL2A1 protein co-treated with Freund's Adjuvant] results in increased abundance of Creatine] (PMID 24709313)
- [geniposide co-treated with phellodendrine co-treated with magnoflorine co-treated with Chlorogenic Acid co-treated with crocin co-treated with Flavonoids co-treated with Berberine Alkaloids] inhibits the reaction [[COL2A1 protein co-treated with Freund's Adjuvant] results in increased abundance of Creatine] (PMID 24709313)
- huang-lien-chieh-tu-tang inhibits the reaction [[COL2A1 protein co-treated with Freund's Adjuvant] results in increased abundance of Creatine] (PMID 24709313)

Effects on cell and tissue processes:
- [bromobenzene affects amino acid biosynthetic process] which results in increased abundance of Creatine, in Plasma (PMID 32479839)
- [methylmercuric chloride affects amino acid biosynthetic process] which results in decreased abundance of Creatine, in Feces (PMID 31918252)
- [Carticaine affects amino acid metabolic process] which results in increased abundance of Creatine, in Schwann Cells, Cell Line, Transformed (PMID 39580065)
- [Clay affects amino acid metabolic process] which results in increased abundance of Creatine, in Serum (PMID 34517062)
- [Clay affects amino acid metabolic process] which results in increased abundance of Creatine, in Liver (PMID 34517062)
- [ershiwuwei shanhu affects amino acid metabolic process] which affects the abundance of Creatine, in Kidney (PMID 34517062)
- [ershiwuwei shanhu affects amino acid metabolic process] which results in decreased abundance of Creatine, in Serum (PMID 34517062)
- [ershiwuwei shanhu affects amino acid metabolic process] which results in decreased abundance of Creatine, in Liver (PMID 34517062)
- [Lidocaine affects amino acid metabolic process] which results in increased abundance of Creatine, in Schwann Cells, Cell Line, Transformed (PMID 39580065)
- [Creatine co-treated with Ribose] results in decreased apoptotic process, in Myocytes, Cardiac, Cell Line (PMID 21220914)
- [Cisplatin results in increased creatine biosynthetic process] which results in increased abundance of Creatine, in Serum (PMID 25598344)
- [perfluorooctanoic acid results in decreased creatine biosynthetic process] which results in decreased abundance of Creatine, in Blood, Serum (PMID 38123106)
- saponin Rb1, Panax notoginsenoside inhibits the reaction [[Cisplatin results in increased creatine biosynthetic process] which results in increased abundance of Creatine], in Serum (PMID 25598344)
- [5-hydroxypyrazinoic acid affects creatine metabolic process] which affects the abundance of Creatine, in Serum (PMID 28425350)
- acetovanillone inhibits the reaction [[Gentamicins affects creatine metabolic process] which results in increased abundance of Creatine], in Serum (PMID 28116922)
- [Aconitine affects creatine metabolic process] which results in increased abundance of Creatine, in Heart (PMID 33236894)
- [colistinmethanesulfonic acid affects creatine metabolic process] which affects the abundance of Creatine, in Kidney (PMID 35189178)
- [colistinmethanesulfonic acid affects creatine metabolic process] which results in increased abundance of Creatine, in Liver (PMID 35189178)
- [Gentamicins affects creatine metabolic process] which results in increased abundance of Creatine, in Serum (PMID 28116922)
- [Indomethacin affects creatine metabolic process] which results in increased abundance of Creatine, in Liver (PMID 36868495)
- kolaviron inhibits the reaction [[Nanotubes, Carbon analog affects creatine metabolic process] which results in increased abundance of Creatine], in Serum (PMID 32856799)
- [Nanotubes, Carbon analog affects creatine metabolic process] which results in increased abundance of Creatine, in Serum (PMID 32856799)
- Plant Extracts inhibits the reaction [[fipronil affects creatine metabolic process] which results in increased abundance of Creatine], in Serum (PMID 32651782)
- [Pyrazinamide affects creatine metabolic process] which affects the abundance of Creatine, in Serum (PMID 28425350)
- Acetylcysteine inhibits the reaction [[[sodium arsenite results in increased abundance of Arsenic] which affects creatinine metabolic process] which results in increased abundance of Creatine], in Serum (PMID 32402895)
- [Arsenic affects creatinine metabolic process] which results in increased abundance of Creatine, in Kidney, Plasma (PMID 32270456)
- [[azo rubin S co-treated with anethole] affects creatinine metabolic process] which results in increased abundance of Creatine, in Serum (PMID 22317828)
- [[Propylene Glycol co-treated with brilliant blue] affects creatinine metabolic process] which results in increased abundance of Creatine, in Serum (PMID 22317828)
- [quinalphos affects creatinine metabolic process] which results in increased abundance of Creatine, in Kidney, Plasma (PMID 32270456)
- Rosiglitazone inhibits the reaction [[[Streptozocin co-treated with Dietary Fats] affects creatinine metabolic process] which results in increased abundance of Creatine], in Serum (PMID 29441829)
- [[sodium arsenite results in increased abundance of Arsenic] which affects creatinine metabolic process] which results in increased abundance of Creatine, in Serum (PMID 32402895)
- [[Streptozocin co-treated with Dietary Fats] affects creatinine metabolic process] which results in increased abundance of Creatine, in Serum (PMID 29441829)
- Succimer inhibits the reaction [[[sodium arsenite results in increased abundance of Arsenic] which affects creatinine metabolic process] which results in increased abundance of Creatine], in Serum (PMID 32402895)
- [tebuconazole affects creatinine metabolic process] which results in increased abundance of Creatine, in Serum (PMID 32735800)
- [furan affects energy homeostasis] which results in increased abundance of Creatine analog, in Liver (PMID 27402187)
- Creatine results in increased oxidative phosphorylation, in Muscle, Skeletal, Mitochondria (PMID 9309701)
